Automatic matches of the figure's words to Homo sapiens gene names (unchecked): NGF, PIK3CA, PIK3CB, PIK3CD, PIK3CG, PIK3R3, PIK3R4, PIK3R5, PIK3R6, PIK3R1, PIK3R2, AKT1, AKT2, AKT3, KRAS, HRAS, NRAS, NOS1, AP1S2, ZHX2, ARAF, BRAF, RAF1, MAP2K7, MAP2K1, MAP2K2, MAPK1, MAPK3, MAPK11, MAPK12, MAPK13, MAPK14, MAPK8, MAPK9, MAPK10, CALCA, S100A12, PRKG1

Caption: CGRP marker release signaling pathway
Paper: CGRP neuropeptide levels in patients with endometriosis-related pain treated with dienogest: a comparative study. Shahla Chaichian, et al. BMC Womens Health. 2024;24:257. PMC11040845, F5
Pathway figure: CGRP neuropeptide levels in patients with endometriosis-related pain treated with dienogest: a comparative study
